In normal prostate epithelial cells (a), TGFB binds to the TBRI and TBRII receptors, activating the SMAD signalling pathway and inducing the transcription of IGFBP-3 and other regulatory genes
Growth factor signalling in prostatic growth: significance in tumour development and therapeutic targeting. Arich Ryan Reynolds, et al. Br J Pharmacol. 2006 Feb;147(Suppl 2):S144-S152. PMC1751493, Figure 2

In normal prostate epithelial cells (a), TGF-β binds to the TβRI and TβRII receptors, activating the SMAD signalling pathway and inducing the transcription of IGFBP-3 and other regulatory genes. Some of these genes inactivate IGF-1 and (b) prevent it from binding to IGF receptors on adjacent cells. Loss of IGF signalling inactivates specific cell survival pathways, leading to apoptosis. (b) Downregulation/loss of TβRII, severely limits the anti-growth regulatory activity of TGF-β. Positive growth factors, like IGF, become active and bind to their receptors – initiating cell survival and proliferation pathways. TGF-β/IGF-1 crosstalk in normal and malignant prostate.

Candidate Homo sapiens genes, from OCR of the figure and alias matching: IGFBP3, IGF1, PI3
